A compound

Properties
- Formula: C19H34NO3R

Reactions
- N-Acylsphingosine + 2 Ferrocytochrome b5 + Oxygen + 2 H+ <=> this compound + 2 Ferricytochrome b5 + 2 H2O (R11005, EC 1.14.19.18)
- this compound + 2 Ferrocytochrome b5 + Oxygen + 2 H+ <=> (4E,8E,10E)-Sphinga-4,8,10-trienine ceramide + 2 Ferricytochrome b5 + 2 H2O (R11006, EC 1.14.19.19)
- S-Adenosyl-L-methionine + this compound <=> S-Adenosyl-L-homocysteine + 9-Methyl-(4E,8E)-sphinga-4,8-dienine ceramide (R11193, EC 2.1.1.317)

The compound described above: (4E,8E)-Sphinga-4,8-dienine ceramide
KEGG compound C21022
Also called: N-Acyl-(4E,8E)-sphinga-4,8-dienine

Comment
- Generic compound in reaction hierarchy

Cross-references
- PubChem: 254741476
